Caption: Schematic illustration of hypoxia‐induced phased signalling reprogramming model. This model elucidates how continuous hypobaric hypoxia reprogrammes pulmonary vascular cell fate through three coordinated dimensions: (i) the interaction initiation: environmental hypoxia intersects with genetic susceptibility to lower the threshold for pathological signalling. (ii) The signalling network: classical pathways trigger the activation of emerging regulators. (iii) The temporal handover: the transition from acute metabolic adaptation to maladaptive proliferation and finally to irreversible fibrosis, ultimately determining the cell fate of vascular remodelling
Paper: Cellular Signalling Networks in High Altitude Pulmonary Hypertension: From Canonical Pathways to Emerging Targets. Sheng Ding, et al. Cell Prolif. 2026 Apr;59(4). PMC13052123, F11
Pathway figure: Hypoxia‐induced phased signalling reprogramming model
